Kinetic measurements of one enzymatic reaction
Homo sapiens: enzyme, SLC22A2 (O15244). Source: Metformin is a superior substrate for renal organic cation transporter OCT2 rather than hepatic OCT1 (PMID 16272756).
  forward direction; rate law Michaelis-Menten; recombinant; 37 °C; concentration(Metformin) 0 to 0.005 M, Km(Metformin) 0.00099 ± 3e-05 M, Vmax 2.407e-08 ± 1.35e-09 mol s^-1 g^-1
Homo sapiens: enzyme, SLC22A1 (O15245). Source: Metformin is a superior substrate for renal organic cation transporter OCT2 rather than hepatic OCT1 (PMID 16272756).
  forward direction; rate law Michaelis-Menten; recombinant; 37 °C; Km(Metformin) 0.00147 ± 0.00019 M, Vmax 6.6e-09 ± 7e-10 mol s^-1 g^-1, concentration(Metformin) 0 to 0.005 M
Homo sapiens: enzyme, SLC22A1 (O15245). Source: Effect of genetic variation in the organic cation transporter 1 (OCT1) on metformin action (PMID 17476361).
  forward direction
Homo sapiens: enzyme, SLC22A1 (O15245). Source: Amino acids in transmembrane helix 1 confer major functional differences between human and mouse orthologs of the polyspecific membrane transporter OCT1 (PMID 35469921).
  forward direction
Mus musculus: enzyme, Slc22a1 (O08966). Source: Amino acids in transmembrane helix 1 confer major functional differences between human and mouse orthologs of the polyspecific membrane transporter OCT1 (PMID 35469921).
  forward direction
Rattus norvegicus: enzyme, Slc22a1 (Q63089). Source: Metformin is a superior substrate for renal organic cation transporter OCT2 rather than hepatic OCT1 (PMID 16272756).
  forward direction; rate law Michaelis-Menten; recombinant; 37 °C; Vmax 2.417e-09 ± 1e-10 mol s^-1 g^-1, Km(Metformin) 0.00373 ± 0.00015 M, concentration(Metformin) 0 to 0.005 M
Rattus norvegicus: enzyme, Slc22a2 (Q9R0W2). Source: Metformin is a superior substrate for renal organic cation transporter OCT2 rather than hepatic OCT1 (PMID 16272756).
  forward direction; rate law Michaelis-Menten; recombinant; 37 °C; Km(Metformin) 0.00063 ± 9e-05 M, Vmax 2.41e-08 ± 9.167e-10 mol s^-1 g^-1, concentration(Metformin) 0 to 0.005 M

Reaction: Metformin <-> Metformin (SABIO-RK)